Relations of Homo sapiens TJP1 in Comparative Toxicogenomics Database, through Pathway Commons
This database curates links between chemicals and genes. Its gene-to-gene pairs are inferred by rule, often only because both genes are linked to the same chemical, so the cited papers may not show a direct effect.

TJP1 has its expression controlled by BMI1 [PMID 35288261]; CAV1 [PMID 35257817]; EGR1 [PMID 22561171]; FGF2 [PMID 37664457]; HIF1A [PMID 26781174]; IFNG; IL13; IL1B; IL4; NOG [PMID 27188386]; NOTCH1 [PMID 33159583]; TGFB1; TNF; VDR [PMID 31472180].
TJP1 has its state changed by ADRA1A [PMID 11054866, 20030735]; ADRA1B [PMID 11054866, 20030735]; ADRA1D [PMID 11054866, 20030735]; ADRA2A [PMID 11054866, 20030735]; ADRA2B [PMID 11054866, 20030735]; ADRA2C [PMID 11054866, 20030735]; AGT [PMID 11054866, 18331727]; AKT1 [PMID 11054866, 16094411]; AQP7 [PMID 11972053, 32406909]; AQP9 [PMID 11972053, 19341753, 32406909]; AS3MT [PMID 28537708, 32406909]; ATP2B1 [PMID 11054866, 16452157]; ATP2B4 [PMID 11054866, 16452157]; BDKRB1 [PMID 11054866]; BDKRB2 [PMID 11054866, 15363968, 17571167, 18054572]; C5 [PMID 11054866, 19284563, 19346296]; CASR [PMID 11054866, 17041782, 19781536, 21562303]; CAV3 [PMID 11054866, 21294223]; CCL11 [PMID 10984371, 11054866]; CCL13 [PMID 10984371, 11054866]; CCL2 [PMID 10984371, 11054866, 16771778]; CCL5 [PMID 10984371, 11054866]; CCL7 [PMID 10984371, 11054866]; CCR10 [PMID 11054866, 12055238]; CCR4 [PMID 11054866, 12055238].
TJP1 has its state changed by CCR8 [PMID 11054866, 12055238]; CCR9 [PMID 11054866, 12055238]; CD28 [PMID 11054866, 14607919]; CHRM1 [PMID 11054866, 12456425]; CHRNA7 [PMID 11054866, 21051662, 21715663]; CHRNB2 [PMID 11054866, 21715663]; CTSL [PMID 23968587, 32406909]; CXCL10 [PMID 11054866, 25833952]; CXCL12 [PMID 10984371, 11054866, 11872090]; CXCL2 [PMID 11054866, 25833952]; CXCL5 [PMID 11054866, 25833952]; CXCL8 [PMID 10984371, 11054866, 11298490, 15748943]; CXCL9 [PMID 11054866, 12517959, 25833952]; CXCR1 [PMID 11054866, 11298490, 12055238]; CXCR2 [PMID 11054866, 11298490, 25833952]; CXCR3 [PMID 11054866, 12055238, 12517959, 25833952]; CXCR4 [PMID 11054866, 12055238]; CXCR5 [PMID 11054866, 12055238]; CYP2E1 [PMID 11054866, 19028543]; CYSLTR1 [PMID 8014876, 9934474, 10391245, 10462554, 10509933, 11054866 and 6 more]; CYSLTR2 [PMID 11054866, 11093801]; EDN1 [PMID 11054866, 19429182]; EGF [PMID 11054866, 11527950]; F2 [PMID 2125206, 11054866, 22244921]; F2RL1 [PMID 11054866, 16793902, 17571167].
TJP1 has its state changed by F2RL3 [PMID 11054866, 16702038]; GPBAR1 [PMID 11054866, 23022524]; GSTO1 [PMID 16930657, 32406909]; HCAR3 [PMID 11054866, 19237584]; HRH1 [PMID 2419744, 11054866, 11238657, 19443731, 32061592]; HRH4 [PMID 11054866, 11181941, 17507084]; IFNG [PMID 11054866, 23747339, 26609140]; IL1B [PMID 11054866, 23747339]; ITPR1 [PMID 11054866, 17241155]; KCNN4 [PMID 11054866, 14985237]; KDR [PMID 11054866]; KNG1 [PMID 10535458, 11054866, 15363968, 18054572]; OGA; OR1D2 [PMID 11054866, 21454470]; P2RX3 [PMID 11054866, 12694404]; P2RX7 [PMID 11054866]; P2RY1 [PMID 11054866, 12694404]; P2RY2 [PMID 11054866]; P2RY4 [PMID 11054866, 12694404]; PAFAH1B1 [PMID 11054866, 15001556]; PDGFB [PMID 11054866, 19576918]; PKD1 [PMID 11054866, 15001556]; PKD2 [PMID 11054866, 15001556]; PLA2G1B [PMID 11054866, 15528384]; PLAT [PMID 23876515].
TJP1 has its state changed by PNP [PMID 12928150, 19248796, 32406909]; PON2 [PMID 11054866, 16141008]; PRKCE [PMID 11054866, 16793902]; PRKD1 [PMID 11054866, 15471852]; PTGDR2 [PMID 11054866, 16256979]; PTGIR [PMID 11054866]; PTH [PMID 11054866, 16094769]; RYR1 [PMID 11054866, 16372898, 18719443, 19191329]; SCT [PMID 1220513, 11054866]; SLCO1B1 [PMID 16479312, 32406909]; SPHK1 [PMID 11054866]; STIM1 [PMID 11054866, 18439569]; TGFA [PMID 9263032, 11054866, 11527950]; TGFB1 [PMID 11054866, 15703175]; TNF [PMID 11054866, 18704935, 23747339, 26609140]; TRPA1 [PMID 11054866, 17314320, 17684094, 19507004]; TRPC1 [PMID 11054866, 24953315]; TRPC6 [PMID 11054866, 11535132, 14551041, 21562303]; TRPM2 [PMID 11054866, 22036725]; TRPM7 [PMID 11054866, 19515901]; TRPV1 [PMID 11054866, 11606325, 16597917, 17332266, 17508023, 19602228]; TRPV2 [PMID 11054866]; TRPV4 [PMID 11054866, 18355916]; TRPV5 [PMID 11054866, 23747339]; TRPV6 [PMID 11054866, 17292493, 19996302, 21146870, 30170189].
TJP1 has its state changed by VEGFA [PMID 11054866, 14551041, 30524369].
TJP1 is affected by 2,2',4,4',5,5'-hexachlorobiphenyl [PMID 20299304]; 2,2',4,4'-Tetrabromodiphenyl ether [PMID 31622892]; 2,3',4,4',5-Pentachlorobiphenyl [PMID 20299304]; 2,3,7,8-tetrachlorodibenzodioxine [PMID 23152189]; 2,4,6-tribromophenol [PMID 31675489]; 2,4-dibromophenyl 2,4,6-tribromophenyl ether [PMID 31675489]; 2-(2-amino-3-methoxyphenyl)chromen-4-one [PMID 24200059, 33675858]; 2-methoxy-17beta-estradiol [PMID 21617913]; 3,3',4,4',5-pentachlorobiphenyl [PMID 20299304, 37598416]; 4,4'-sulfonyldiphenol [PMID 34979203]; 4-hydroxynon-2-enal [PMID 12419474]; 5-azacytidine [PMID 18661270]; 6-chloro-2,3,4,9-tetrahydro-1H-carbazole-1-carboxamide [PMID 31472180]; Altertoxin II [PMID 35405071]; Arsenic [PMID 33736254]; Ca ++ [PMID 9214391, 11054866]; Delta(9)-tetrahydrocannabinol [PMID 27641813, 29691375, 30283037]; FR900359 [PMID 37730182]; Flavonoids analog [PMID 28412402]; GW 9662 [PMID 19252288]; Glucose [PMID 21617913, 27783111, 35445903]; LY294002 [PMID 24200059, 30609689]; Lactic Acid [PMID 30851411]; ML-7 [PMID 33675858]; Monobutylphthalate [PMID 18214902, 26922907].
TJP1 is affected by N-acetyl-L-cysteine [PMID 29235125, 32687961]; N-methyl-D-aspartic acid [PMID 35257817]; Nicotine [PMID 18844224, 20722969]; Olmesartan medoxomil [PMID 26423313]; SB 203580 [PMID 23220562]; Schizandrin A [PMID 35321622]; Selenium [PMID 16514648]; Triptolide [PMID 33675858]; U0126 [PMID 35257817]; acetaldehyde [PMID 17991733, 22563376]; alternariol [PMID 35405071]; apocynin [PMID 20299304]; aristolochic acid A [PMID 33212167]; arsenite(3-) [PMID 32406909]; benzo[a]pyrene [PMID 22228805, 26238291, 26657896, 33429317]; benzo[a]pyrene diol epoxide I [PMID 19150397, 26238291]; benzo[e]pyrene [PMID 30157460]; bisphenol A [PMID 12075121, 19497385, 19782717, 24532171, 26363213, 26922907 and 12 more]; bisphenol F [PMID 34774955]; cadmium dichloride [PMID 24532171, 25851441, 25882684]; caffeine [PMID 35688186]; cannabidiol [PMID 32656944]; carbamazepine [PMID 24752500]; carrageenan [PMID 22561171]; chelerythrine [PMID 17991733].
TJP1 is affected by chlorothalonil [PMID 34549778]; cisplatin [PMID 27392435]; clopidogrel [PMID 23220562]; copper(II) sulfate [PMID 19549813]; cortisol [PMID 25763180]; coumarin [PMID 35688186]; crocidolite asbestos [PMID 22573546]; cycloheximide [PMID 16087364]; cyclosporin A [PMID 20106945, 25562108]; cyfluthrin [PMID 36167171]; decabromodiphenyl ether [PMID 31622892, 31675489, 33675858]; deoxynivalenol [PMID 24568843, 26417708]; dexamethasone [PMID 35405071]; diclofenac [PMID 24752500]; dicrotophos [PMID 28302478]; diiodine [PMID 16514648]; dimethyl sulfoxide [PMID 18661270]; dioxygen [PMID 31816286]; dizocilpine maleate [PMID 35257817]; dorsomorphin [PMID 27188386]; doxorubicin [PMID 29803840]; enzyme inhibitor [PMID 23301498]; ethanol [PMID 10198341, 22563376, 24239723, 25226407, 28412402, 31785310 and 1 more]; fasudil [PMID 30088170]; gamma-linolenic acid [PMID 16514648].
TJP1 is affected by hexadecanoic acid [PMID 33736254]; hydrogen peroxide [PMID 12419474, 18661270, 20445016]; indometacin [PMID 23668856, 33276066]; isovitexin 8-C-beta-glucoside [PMID 30609689]; ivermectin [PMID 32959892]; lead diacetate [PMID 24200059]; lificiguat [PMID 21617913]; lipopolysaccharide [PMID 22344225, 32877744, 34774955, 35774596]; lithocholic acid [PMID 31472180]; luteolin [PMID 33675858]; menadione [PMID 31238027]; methapyrilene [PMID 30157460]; methotrexate [PMID 21678067]; mifepristone [PMID 17584828]; mycophenolic acid [PMID 35321622]; ochratoxin A [PMID 30763683]; okadaic acid [PMID 30926360]; paraquat [PMID 25873302, 26781174, 30088170, 30317802, 30698896, 36615853]; patulin [PMID 19013514]; perfluorooctane-1-sulfonic acid [PMID 23761298, 28439067, 28973641, 36106993]; phenol [PMID 19679145]; picoxystrobin [PMID 33512557]; potassium dichromate [PMID 37146930]; quercetin [PMID 19297429, 20445016, 21632981, 23668856, 33276066, 35688186]; ribonucleotide.
TJP1 is affected by rotenone [PMID 23668856, 28724416]; rottlerin [PMID 19297429]; silicon dioxide [PMID 35288261]; sodium arsenite [PMID 33939924, 34032870]; sorafenib [PMID 21360571]; telmisartan [PMID 19252288]; trichostatin A [PMID 18661270]; trimellitic anhydride [PMID 34627954]; valproic acid [PMID 25979313]; vorinostat [PMID 27188386]; wortmannin [PMID 19252288]; zafirlukast [PMID 31816286].
TJP1 is in a complex with CAPRIN1 [PMID 11060040]; G3BP1; OCLN.